MNXR186347: beta-carotene 4-ketolase

Reaction: 2 a reduced two electron carrier (MNXM36) + 1'-hydroxytorulene (MNXM5398) + 2 O2 (MNXM735438) = deoxyflexixanthin (MNXM49083) + 2 Acceptor (MNXM8975) + 3 H2O (WATER)
Not balanced or not checked.
Compounds:
- a reduced two electron carrier (MNXM36; metacycM:Donor-H2), H4*, charge 0, SMILES [H][*]([H])([H])[H]
- 1'-hydroxytorulene (MNXM5398; chebi:80134), C40H56O, charge 0, SMILES CC1=C(/C=C/C(C)=C/C=C/C(C)=C/C=C/C=C(C)/C=C/C=C(C)/C=C/C=C(C)/C=C/CC(C)(C)O)C(C)(C)CCC1
- O2 (MNXM735438; chebi:15379), O2, charge 0, SMILES O=O
- deoxyflexixanthin (MNXM49083; metacycM:CPD-20674), C40H54O2, charge 0, SMILES CC1=C(/C=C/C(C)=C/C=C/C(C)=C/C=C/C=C(C)/C=C/C=C(C)/C=C/C=C(C)/C=C/CC(C)(C)O)C(C)(C)CCC1=O
- Acceptor (MNXM8975; keggC:C00028)
- H2O (WATER; mnx:WATER), H2O, charge 0, SMILES [H]O[H]
EC numbers: 1.14.99.63 (beta-carotene 4-ketolase)

The same reaction in each source database:
- MetaCyc RXN-19179: myxocoxanthin + 2 a reduced two electron carrier + 2 dioxygen => deoxyflexixanthin + 2 an oxidized electron carrier + 3 H2O
- ModelSEED rxn45523: 2 O2 + Myxocoxanthin + 2 Donor-H2 = 3 H2O + 2 Acceptor + deoxyflexixanthin
